Pathway: D-alanine biosynthesis
Organism: Mannheimia succiniciproducens (strain KCTC 0769BP / MBEL55E)

Class: Amino-acid biosynthesis

Sub-pathway: D-alanine from L-alanine
Step 1 of 1: Alanine racemase, gene alr (MS1182), UniProt Q65TC1, EC 5.1.1.1
  L-alanine = D-alanine [RHEA:20249]
  Cofactors: pyridoxal 5'-phosphate
  Function: Catalyzes the interconversion of L-alanine and D-alanine. May also act on other amino acids.
  Evidence for the pathway: by sequence model
